A biochemical reaction

Equation:
cis-2-Chloro-4-carboxymethylenebut-2-en-1,4-olide <=> trans-2-Chloro-4-carboxymethylenebut-2-en-1,4-olide

Compounds:
cis-2-Chloro-4-carboxymethylenebut-2-en-1,4-olide (C04706, C6H3ClO4)
trans-2-Chloro-4-carboxymethylenebut-2-en-1,4-olide (C04729, C6H3ClO4)

Substrate-product pairs:
cis-2-Chloro-4-carboxymethylenebut-2-en-1,4-olide / trans-2-Chloro-4-carboxymethylenebut-2-en-1,4-olide (RC01180)

Pathways:
Chlorocyclohexane and chlorobenzene degradation (map00361)
Metabolic pathways (map01100)
Microbial metabolism in diverse environments (map01120)

This reaction is cis-2-chloro-4-carboxymethylenebut-2-en-1,4-olide cis-trans-isomerase.
KEGG reaction R04576

Enzymes:
2-chloro-4-carboxymethylenebut-2-en-1,4-olide isomerase (EC 5.2.1.10)

Cross-references:
RHEA: 10927
